16-hydroxydehydroepiandrosterone
Rattus norvegicus, Comparative Toxicogenomics Database, MeSH C011277

Effects on cell and tissue processes:
- [ammonium 2,3,3,3-tetrafluoro-2-(heptafluoropropoxy)-propanoate affects steroid metabolic process] which results in increased abundance of 16-hydroxydehydroepiandrosterone, in Liver (PMID 38583503)
